Organism: Homo sapiens

Complexes listed under this subunit:
- [this subunit] x6 [PDB; PDB:1ne7]

Subunit: GNPDA1